Synthetic pathway of major acidic glycolipids and differential roles of gangliosides in cancers
New era of research on cancer‐associated glycosphingolipids. Koichi Furukawa, et al. Cancer Sci. 2019 May;110(5):1544-1551. PMC6501054, F1

Synthetic pathway of major acidic glycolipids and differential roles of gangliosides in cancers. Disialyl gangliosides (GD3, GD2) and monosialyl gangliosides (GM3, GM2, GM1) exert opposite effects to regulate cancer properties, ie, tumor‐enhancing function and tumor‐suppressing function, respectively. GD3 synthase (ST8SIA1) is a key enzyme determining the main direction of ganglioside synthesis. Cer, ceramide

Automatic matches of the figure's words to Homo sapiens gene names (unchecked): ETFA
